L-alanine biosynthesis II

Organism: Arabidopsis thaliana
Source: AraCyc PMN 17

Identifier: ALANINE-SYN2-PWY
Pathway class: L-alanine Biosynthesis
Linked pathways: L-alanine -> biotin biosynthesis from 8-amino-7-oxononanoate I
References: PMID 12529529, 12631323, 17319845, 2890623

Summary:
Supporting evidence for this pathway in Arabidopsis thaliana col: This pathway is on the list of Common Viridiplantae Pathways (CVP) generated for the COMET project, which includes pathways that are thought to be present in all or most Viridiplantae species including algae. All UPP pathways are automatically imported into databases regardless of Pathologic predictions. Summary from MetaCyc: L-alanine is an essential component of protein. In bacteria L-alanine is also an important component of peptidoglycan (although the latter contains roughly 3 times more D-alanine than L-alanine). Only about a tenth of total alanine synthesized is incorporated into peptidoglycan. At least three pathways (L-alanine biosynthesis I, L-alanine biosynthesis II, and L-alanine biosynthesis III) are known for production of L-alanine. Production of L-alanine from pyruvate via an aminotransferase is the main route for L-alanine production is humans, and one of several routes operating in bacteria [PMID 2890623].

Reaction steps:
1. pyruvate + L-glutamate <=> L-alanine + 2-oxoglutarate (EC 2.6.1.2; ALANINE-AMINOTRANSFERASE-RXN)
   enzyme: alanine:2-oxoglutarate aminotransferase, encoded by AOAT1 (AT1G23310); located in peroxisome; evidence: PMID 12631323, 12529529. Note: AOAT1 (GGAT1) is peroxisomal located. Knock-out plants have reduced activity of AOAT, GPAT (glutamate:pyruvate aminotransferase), AGAT (alanine:glyoxylate aminotransferase) and GGAT (glutamate:glyoxylate aminotransferase). The GGAT and AGAT activities were reduced most drastically. These indicate AOAT1 is primarily involved in photorespiration[PMID 12631323]. Similary, AOAT2 (GGAT2), which is predicted to be located in the peroxisome, is likely involved in photorespiration. In vitro assay of the recombinant proteins indicated that GGAT1 and GGAT2 have four aminotransferase activities, namely GGAT, AGAT, GPAT and AOAT. The two recombinant proteins exhibited very similar Km values towards amino acid substrates glutamate and alanine, as well as the oxoacid substrates glyoxylate, pyruvate and 2-oxoglutarate[PMID 12529529].
   enzyme: alanine transaminase, encoded by AOAT1 (AT1G23310); located in peroxisome; evidence: PMID 12631323, 12529529. Note: AOAT1 (GGAT1) is peroxisomal located. Knock-out plants have reduced activity of AOAT, GPAT (glutamate:pyruvate aminotransferase), AGAT (alanine:glyoxylate aminotransferase) and GGAT (glutamate:glyoxylate aminotransferase). The GGAT and AGAT activities were reduced most drastically. These indicate AOAT1 is primarily involved in photorespiration[PMID 12631323]. Similary, AOAT2 (GGAT2), which is predicted to be located in the peroxisome, is likely involved in photorespiration. In vitro assay of the recombinant proteins indicated that GGAT1 and GGAT2 have four aminotransferase activities, namely GGAT, AGAT, GPAT and AOAT. The two recombinant proteins exhibited very similar Km values towards amino acid substrates glutamate and alanine, as well as the oxoacid substrates glyoxylate, pyruvate and 2-oxoglutarate[PMID 12529529].
   enzyme: alanine transaminase, encoded by AT1G17300, AT1G72330
   enzyme: L-alanine:2-oxoglutarate aminotransferase, encoded by TAA1 (AT1G70560); evidence: PMID 18394996, 18394997. Note: The TAA1 protein is involved in the formation of indole-3-pyruvate, a precursor to indole-3-acetate (IAA), a biologically important auxin that acts as a phytohormone in many plant species [PMID 18394996, 18394997, 15749753]. In vitro assays reveal that this pyridoxal 5'-phosphate (PLP)-dependent aminotransferase can act on a number of different L-amino acids, including L-phenylalaine, L-tyrosine, L-leucine, L-alanine, L-methionine, and L-glutamine using either pyruvate or 2-oxoglutarate as a cosubstrate [PMID 18394996]. However, enzymatic assays, in silico docking experiments, and mutant phenotypic analyses all suggest that L-tryptophan is the in vivo substrate for this enzyme [PMID 18394996, 18394997]. TAA1 has a Km of 0.29 mM and a Vmax of 12.9 μM/min when tested with L-tryptophan and pyruvate [PMID 18394996]. It is unclear whether pyruvate or 2-oxoglutarate is the more biologically relevant cosubstrate for this enzyme. The gene encoding this protein was identified in screens for shade avoidance mutants [PMID 18394996] and mutants with a weak ethylene insensitivity [PMID 18394997] suggesting that the auxin synthesized through a TAA1-mediated pathway is particularly important for the responses to specific environmental and hormonal stimuli. In addition, normal developmental processes, such as embryogenesis, that require proper auxin levels, are disrupted when TAA1 and one or more of its closely related family members (i.e. TAR1 and TAR2) are knocked-out in Arabidopsis plants [PMID 18394997]. This enzyme activity appears to be widely distributed in the plant kingdom, based on the ability of enzymatic extracts from 30 different species distributed among 16 families, to catalyze the formation of IPA in a transaminase reaction. Three species of algae also have this activity.
   enzyme: alanine:2-oxoglutarate aminotransferase, encoded by AOAT2 (AT1G70580); located in peroxisome; evidence: PMID 12529529. Note: In vitro assay of the recombinant proteins indicated that GGAT1 and GGAT2 have four aminotransferase activities, namely GGAT, AGAT, GPAT and AOAT. The two recombinant proteins exhibited very similar Km values towards amino acid substrates glutamate and alanine, as well as the oxoacid substrates glyoxylate, pyruvate and 2-oxoglutarate[PMID 12529529]. AOAT2 (GGAT2), which is predicted to be located in the peroxisome, is likely involved in photorespiration.
   enzyme: alanine transaminase, encoded by AOAT2 (AT1G70580); located in peroxisome; evidence: PMID 12529529. Note: In vitro assay of the recombinant proteins indicated that GGAT1 and GGAT2 have four aminotransferase activities, namely GGAT, AGAT, GPAT and AOAT. The two recombinant proteins exhibited very similar Km values towards amino acid substrates glutamate and alanine, as well as the oxoacid substrates glyoxylate, pyruvate and 2-oxoglutarate[PMID 12529529]. AOAT2 (GGAT2), which is predicted to be located in the peroxisome, is likely involved in photorespiration.
   enzyme: alanine transaminase, encoded by AOAT4 (AT1G17290); located in cytosol; evidence: PMID 17319845. Note: Expression of AlaAT1 and AlaAT2 (AOAT4 and AOAT3, respectively) are induced under hypoxic conditions, oxygen stress. Comparison of the AlaAT1 knock-out mutants with wild type plants for alanine concentration changes over hypoxic stress and the subsequent recovery indicated that AlaAT1 is primarily involved in alanine breakdown during recovery from low oxygen stress. Alanine biosynthesis under hypoxia does not require AlaAT1 activity.

Genes (6): GGT1, AT1G17300, TAA1, AOAT2, ALAAT2, AlaAT1
